MNXR123618: cis,cis-delta11,29-3-oxo-C48:2-[acyl-carrier protein] synthase

Reaction: a cis,cis-delta11,29-3-oxo-C48:2-[acp] + CO2 + a soluble [acyl-carrier protein] = a cis,cis-delta9,27-C46:2-[acp] + H(+) + a malonyl-[acp]
Mass and charge balanced.
EC numbers: 2.3.1.294 (meromycolic acid 3-oxoacyl-(acyl carrier protein) synthase II)

The same reaction in each source database:
- MetaCyc RXN1G-818 (cis,cis-delta11,29-3-oxo-C48:2-[acyl-carrier protein] synthase): a cis,cis-delta9,27-C46:2-[acp] + a malonyl-[acp] + H+ => a cis,cis-delta11,29-3-oxo-C48:2-[acp] + a soluble [acyl-carrier protein] + CO2
